Reaction: (R)-3-phenyllactate (MNXM726662) [side 1] = (R)-3-phenyllactate (MNXM726662) [side 2]
Mass and charge balanced. Transport between compartments.
Compounds:
- (R)-3-phenyllactate (MNXM726662; chebi:11009), C9H9O3, charge -1, SMILES O=C([O-])[C@H](O)CC1=CC=CC=C1

The same reaction in each source database:
- ModelSEED: PLCT [inside] = PLCT [outside]

Names: rll_557

Source identifiers: ModelSEED rxn11338
MetaNetX MNXR136625
